A compound

[Properties]
- Formula: C2H5O5P
- Exact mass: 139.9875
- Mol weight: 140.03

[Reactions]
- this compound + H2O <=> Acetate + Orthophosphate (R00318, EC 3.11.1.2)
- Phosphonoacetaldehyde + NAD+ + H2O <=> this compound + NADH + H+ (R04251, EC 1.2.1.-)

[Pathways]
- Phosphonate and phosphinate metabolism (map00440)
- Metabolic pathways (map01100)
- Microbial metabolism in diverse environments (map01120)

[Classification]
- Anatomical Therapeutic Chemical (ATC) classification > J ANTIINFECTIVES FOR SYSTEMIC USE > J05 ANTIVIRALS FOR SYSTEMIC USE > J05A DIRECT ACTING ANTIVIRALS > J05AD Phosphonic acid derivatives > J05AD02 this compound

The compound described above: Phosphonoacetate
KEGG compound C05682
Also called: Phosphonoacetic acid; Fosfonet

[Comment]
- ATC code: J05AD02
- Drug group: DG00652

[Cross-references]
- CAS: 4408-78-0
- PubChem: 7989
- PDB-CCD: PAE[PDBj]
- NIKKAJI: J138.397C
